Operon: gntP
Species: Escherichia coli K-12 MG1655
Database: RegulonDB 14.5
Location: 4549953-4551296, reverse strand
Promoter sequences: the transcription start is the capital letter

Genes in order:
1. gntP (b4321): fructuronate transporter

Transcription units:
- gntP, from promoter gntPp (sigma70), start -38 from gntP, sequence tgatcagaggatgtgacattcatcgcaacaatggttgaccaatttacataacatatcgccCaaaataacaacggttcaacc; activated by CRP-cyclic-AMP; repressed by OxyR, UxuR; ends at a mapped terminator. Strong evidence, PMID 8550444.
